D-glycero-D-manno-heptose 7-phosphate biosynthesis in Pseudomonas putida (strain W619)

Class: Carbohydrate biosynthesis

Sub-pathway: D-glycero-alpha-D-manno-heptose 7-phosphate and D-glycero-beta-D-manno-heptose 7-phosphate from sedoheptulose 7-phosphate
Step 1 of 1: Phosphoheptose isomerase, gene gmhA (PputW619_0931), UniProt B1J1X7, EC 5.3.1.28
  2 D-sedoheptulose 7-phosphate = D-glycero-alpha-D-manno-heptose 7-phosphate + D-glycero-beta-D-manno-heptose 7-phosphate [RHEA:27489]
  Cofactors: Zn(2+)
  Location: Cytoplasm
  Evidence for the pathway: by sequence model
